Drug: Diatrizoate sodium I 131 (USAN)
KEGG drug D03770

Properties
- Formula: C11H8I3N2O4. Na
- Exact mass: 647.7565
- Mol weight: 635.89

Efficacy
- Diagnostic aid (contrast medium), Radioactive agent

Interactions
- DDI search

Classification
- Anatomical Therapeutic Chemical (ATC) classification > V VARIOUS > V08 CONTRAST MEDIA > V08A X-RAY CONTRAST MEDIA, IODINATED > V08AA Watersoluble, nephrotropic, high osmolar X-ray contrast media > V08AA01 Diatrizoic acid

Comment
- ATC code: V08AA01
- Chemical structure group: DG01172
- Product (DG01172): D01940<JP/US> D02015<US>

Cross-references
- CAS: 14855-77-7
- PubChem: 17397859
- LigandBox: D03770
- J-GLOBAL: J21.202D
